Organism: Mycobacterium tuberculosis (strain ATCC 25618 / H37Rv)

Sub-pathway: D-glycero-alpha-D-manno-heptose 7-phosphate and D-glycero-beta-D-manno-heptose 7-phosphate from sedoheptulose 7-phosphate
Step 1 of 1: Phosphoheptose isomerase, gene gmhA (Rv0113), UniProt P9WGG1, EC 5.3.1.28
  2 D-sedoheptulose 7-phosphate = D-glycero-alpha-D-manno-heptose 7-phosphate + D-glycero-beta-D-manno-heptose 7-phosphate [RHEA:27489] PMID:33257730
  Cofactors: Zn(2+)
  Location: Cytoplasm
  Evidence for the pathway: by sequence model

Pathway: D-glycero-D-manno-heptose 7-phosphate biosynthesis (carbohydrate biosynthesis) in Mycobacterium tuberculosis (strain ATCC 25618 / H37Rv).
